Terbutaline (INN)
KEGG drug D08570
Also called: Asthmasian (TN)

Properties
Formula: C12H19NO3
Exact mass: 225.1365
Mol weight: 225.28

Efficacy
Bronchodilator, beta2-Adrenergic receptor agonist

Targets
ADRB2

Pathways of the targets
Calcium signaling pathway (hsa04020)
cAMP signaling pathway (hsa04024)
Neuroactive ligand-receptor interaction (hsa04080)

Class
Cardiovascular agent
DG01456  Adrenergic receptor agonist
DG01455  beta-Adrenergic receptor agonist
DG01452  beta2-Adrenergic receptor agonist

Classification
Anatomical Therapeutic Chemical (ATC) classification > R RESPIRATORY SYSTEM > R03 DRUGS FOR OBSTRUCTIVE AIRWAY DISEASES > R03A ADRENERGICS, INHALANTS > R03AC Selective beta-2-adrenoreceptor agonists > R03AC03 Terbutaline
Anatomical Therapeutic Chemical (ATC) classification > R RESPIRATORY SYSTEM > R03 DRUGS FOR OBSTRUCTIVE AIRWAY DISEASES > R03C ADRENERGICS FOR SYSTEMIC USE > R03CC Selective beta-2-adrenoreceptor agonists > R03CC03 Terbutaline
Drug groups > Cardiovascular agent > DG01456  Adrenergic receptor agonist > DG01455  beta-Adrenergic receptor agonist > DG01452  beta2-Adrenergic receptor agonist > DG01046  Terbutaline
Target-based classification of drugs > G Protein-coupled receptors > Rhodopsin family > Adrenaline > ADRB2
Prodrugs [br08324.html]

Comment
Phenethylamine derivative
Same as: C07129
ATC code: R03AC03 R03CC03
Chemical structure group: DG01046
Product (DG01046): D00688<JP/US>

Cross-references
CAS: 23031-25-6
PubChem: 96025254
ChEBI: 9449
LigandBox: D08570
J-GLOBAL: J11.466I
